Pathway figure: Control of c-di-GMP by the QS system of Vibrio cholerae
Paper: A Tangled Web: Regulatory Connections between Quorum Sensing and Cyclic Di-GMP. Disha Srivastava, et al. J Bacteriol. 2012 Sep;194(17):4485-4493. PMC3415487, F3
Automatic matches of the figure's words to Homo sapiens gene names (unchecked): IGKV2D-19, CPQ, HPR, ERVK-8, ERVK-10, ERVK-9, ERVK-21, ERVK-18, ERVK-25, ERVK-24, ERVK-19

Caption: Control of c-di-GMP by the QS system of Vibrio cholerae. QS-mediated control of c-di-GMP in V. cholerae occurs at multiple levels. At low cell density, the levels of AIs AI-2 (brown double pentagons) and CAI-1 (orange double triangles) are low, causing the LuxPQ (pink) and CpqS (blue) histidine kinase receptors to ultimately phosphorylate the response regulator LuxO (gray; not all steps in this pathway are shown). Phosphorylated LuxO activates the expression of qrr sRNAs, which repress HapR expression by destabilization of hapR mRNA. HapR (orange) is the master high-cell-density regulator of V. cholerae. Qrr sRNAs also activate expression of VCA0939, a GGDEF domain-containing protein, by stabilizing its transcript. In the low-cell-density state, the levels of c-di-GMP (red triangles) in the cell are high. VpsR (purple) and VpsT (green), two transcriptional activators that directly bind to c-di-GMP, positively regulate biofilm genes. Also, expression of AphA (blue), the master QS low-cell-density regulator, is induced by VpsR and c-di-GMP to activate low-cell-density-expressed genes. Virulence factor expression is also induced by AphA but thought to be repressed by c-di-GMP, and this contradiction is not currently understood. At high cell densities, the increase in AI-2 and CAI-1 levels reverses the flow of phosphate in the QS cascade, leading to decreased qrr sRNA expression. The lack of qrr sRNAs increases HapR protein, which then regulates the transcription of multiple GGDEF, EAL, and HD-GYP enzymes, both positively and negatively, to decrease c-di-GMP levels in the cell. HapR also directly represses vpsT and aphA expression, decreasing biofilm formation, virulence factor expression, and low-cell-density gene expression. The expression of high-cell-density genes is increased by the presence of HapR.
